Curated chemical-gene interactions, Comparative Toxicogenomics Database (part 12 of 21)
Organism: Homo sapiens

- [[sodium arsenite results in increased abundance of Arsenic] co-treated with [manganese chloride results in increased abundance of the compound]] results in increased expression of NDUFAB1 mRNA (PMID 39836092)
- [[sodium arsenite results in increased abundance of Arsenic] co-treated with [manganese chloride results in increased abundance of the compound]] results in increased expression of NDUFAF2 mRNA (PMID 39836092)
- [[sodium arsenite results in increased abundance of Arsenic] co-treated with [manganese chloride results in increased abundance of the compound]] results in increased expression of NDUFAF4 mRNA (PMID 39836092)
- [manganese chloride results in increased abundance of the compound] which results in increased expression of NDUFB11 mRNA (PMID 39836092)
- [[sodium arsenite results in increased abundance of Arsenic] co-treated with [manganese chloride results in increased abundance of the compound]] results in increased expression of NDUFB11 mRNA (PMID 39836092)
- [[sodium arsenite results in increased abundance of Arsenic] co-treated with [manganese chloride results in increased abundance of the compound]] results in increased expression of NDUFB2 mRNA (PMID 39836092)
- [[sodium arsenite results in increased abundance of Arsenic] co-treated with [manganese chloride results in increased abundance of the compound]] results in increased expression of NDUFB7 mRNA (PMID 39836092)
- [manganese chloride results in increased abundance of the compound] which results in decreased expression of NDUFS2 mRNA (PMID 39836092)
- [[sodium arsenite results in increased abundance of Arsenic] co-treated with [manganese chloride results in increased abundance of the compound]] results in decreased expression of NDUFS2 mRNA (PMID 39836092)
- [[sodium arsenite results in increased abundance of Arsenic] co-treated with [manganese chloride results in increased abundance of the compound]] results in increased expression of NECAP1 mRNA (PMID 39836092)
- [[sodium arsenite results in increased abundance of Arsenic] co-treated with [manganese chloride results in increased abundance of the compound]] results in increased expression of NECTIN3 mRNA (PMID 39836092)
- [manganese chloride results in increased abundance of the compound] which results in increased expression of NEDD4 mRNA (PMID 39836092)
- [[sodium arsenite results in increased abundance of Arsenic] co-treated with [manganese chloride results in increased abundance of the compound]] results in increased expression of NEDD4 mRNA (PMID 39836092)
- [[sodium arsenite results in increased abundance of Arsenic] co-treated with [manganese chloride results in increased abundance of the compound]] results in increased expression of NEK4 mRNA (PMID 39836092)
- [[sodium arsenite results in increased abundance of Arsenic] co-treated with [manganese chloride results in increased abundance of the compound]] results in decreased expression of NEK6 mRNA (PMID 39836092)
- [[sodium arsenite results in increased abundance of Arsenic] co-treated with [manganese chloride results in increased abundance of the compound]] results in decreased expression of NEK9 mRNA (PMID 39836092)
- [[sodium arsenite results in increased abundance of Arsenic] co-treated with [manganese chloride results in increased abundance of the compound]] results in decreased expression of NELFCD mRNA (PMID 39836092)
- [manganese chloride results in increased abundance of the compound] which results in decreased expression of NEO1 mRNA (PMID 39836092)
- [[sodium arsenite results in increased abundance of Arsenic] co-treated with [manganese chloride results in increased abundance of the compound]] results in decreased expression of NET1 mRNA (PMID 39836092)
- [[sodium arsenite results in increased abundance of Arsenic] co-treated with [manganese chloride results in increased abundance of the compound]] results in decreased expression of NETO1 mRNA (PMID 39836092)
- [[sodium arsenite results in increased abundance of Arsenic] co-treated with [manganese chloride results in increased abundance of the compound]] results in decreased expression of NETO2 mRNA (PMID 39836092)
- [manganese chloride results in increased abundance of the compound] which results in increased expression of NEU3 mRNA (PMID 39836092)
- [manganese chloride results in increased abundance of the compound] which results in increased expression of NEXN mRNA (PMID 39836092)
- [[sodium arsenite results in increased abundance of Arsenic] co-treated with [manganese chloride results in increased abundance of the compound]] results in increased expression of NEXN mRNA (PMID 39836092)
- [manganese chloride results in increased abundance of the compound] which results in decreased expression of NFAT5 mRNA (PMID 39836092)
- [manganese chloride results in increased abundance of the compound] which results in decreased expression of NFE2L2 mRNA (PMID 38503349)
- [manganese chloride results in increased abundance of the compound] which results in increased expression of NFE2L2 mRNA (PMID 39836092)
- [manganese chloride results in increased abundance of the compound] which results in increased expression of NFIA mRNA (PMID 39836092)
- [manganese chloride results in increased abundance of the compound] which results in decreased expression of NFIB mRNA (PMID 39836092)
- [[sodium arsenite results in increased abundance of Arsenic] co-treated with [manganese chloride results in increased abundance of the compound]] results in decreased expression of NFIB mRNA (PMID 39836092)
- [manganese chloride results in increased abundance of the compound] which results in decreased expression of NFKB1 mRNA (PMID 39836092)
- [[sodium arsenite results in increased abundance of Arsenic] co-treated with [manganese chloride results in increased abundance of the compound]] results in increased expression of NFKB2 mRNA (PMID 39836092)
- [manganese chloride results in increased abundance of the compound] which results in decreased expression of NFKBIZ mRNA (PMID 39836092)
- [[sodium arsenite results in increased abundance of Arsenic] co-treated with [manganese chloride results in increased abundance of the compound]] results in decreased expression of NFKBIZ mRNA (PMID 39836092)
- [[sodium arsenite results in increased abundance of Arsenic] co-treated with [manganese chloride results in increased abundance of the compound]] results in increased expression of NFRKB mRNA (PMID 39836092)
- [manganese chloride results in increased abundance of the compound] which results in increased expression of NFU1 mRNA (PMID 39836092)
- [[sodium arsenite results in increased abundance of Arsenic] co-treated with [manganese chloride results in increased abundance of the compound]] results in decreased expression of NGEF mRNA (PMID 39836092)
- [[sodium arsenite results in increased abundance of Arsenic] co-treated with [manganese chloride results in increased abundance of the compound]] results in increased expression of NHEJ1 mRNA (PMID 39836092)
- [[sodium arsenite results in increased abundance of Arsenic] co-treated with [manganese chloride results in increased abundance of the compound]] results in increased expression of NHERF2 mRNA (PMID 39836092)
- [[sodium arsenite results in increased abundance of Arsenic] co-treated with [manganese chloride results in increased abundance of the compound]] results in decreased expression of NHLRC3 mRNA (PMID 39836092)
- [manganese chloride results in increased abundance of the compound] which results in decreased expression of NHSL2 mRNA (PMID 39836092)
- [[sodium arsenite results in increased abundance of Arsenic] co-treated with [manganese chloride results in increased abundance of the compound]] results in decreased expression of NHSL2 mRNA (PMID 39836092)
- [[sodium arsenite results in increased abundance of Arsenic] co-treated with [manganese chloride results in increased abundance of the compound]] results in decreased expression of NIBAN1 mRNA (PMID 39836092)
- [manganese chloride results in increased abundance of the compound] which results in decreased expression of NID1 mRNA (PMID 39836092)
- [[sodium arsenite results in increased abundance of Arsenic] co-treated with [manganese chloride results in increased abundance of the compound]] results in decreased expression of NID1 mRNA (PMID 39836092)
- [manganese chloride results in increased abundance of the compound] which results in increased expression of NIFK mRNA (PMID 39836092)
- [[sodium arsenite results in increased abundance of Arsenic] co-treated with [manganese chloride results in increased abundance of the compound]] results in increased expression of NIFK mRNA (PMID 39836092)
- [[sodium arsenite results in increased abundance of Arsenic] co-treated with [manganese chloride results in increased abundance of the compound]] results in increased expression of NIP7 mRNA (PMID 39836092)
- [manganese chloride results in increased abundance of the compound] which results in increased expression of NIPA1 mRNA (PMID 39836092)
- [[sodium arsenite results in increased abundance of Arsenic] co-treated with [manganese chloride results in increased abundance of the compound]] results in decreased expression of NIPSNAP2 mRNA (PMID 39836092)
- [manganese chloride results in increased abundance of the compound] which results in increased expression of NKAIN1 mRNA (PMID 39836092)
- [[sodium arsenite results in increased abundance of Arsenic] co-treated with [manganese chloride results in increased abundance of the compound]] results in increased expression of NKAIN1 mRNA (PMID 39836092)
- [[sodium arsenite results in increased abundance of Arsenic] co-treated with [manganese chloride results in increased abundance of the compound]] results in increased expression of NKD2 mRNA (PMID 39836092)
- [manganese chloride results in increased abundance of the compound] which results in increased expression of NKX3-1 mRNA (PMID 39836092)
- [[sodium arsenite results in increased abundance of Arsenic] co-treated with [manganese chloride results in increased abundance of the compound]] results in increased expression of NKX3-1 mRNA (PMID 39836092)
- [manganese chloride results in increased abundance of the compound] which results in increased expression of NLN mRNA (PMID 39836092)
- [[sodium arsenite results in increased abundance of Arsenic] co-treated with [manganese chloride results in increased abundance of the compound]] results in increased expression of NLN mRNA (PMID 39836092)
- [[sodium arsenite results in increased abundance of Arsenic] co-treated with [manganese chloride results in increased abundance of the compound]] results in increased expression of NMD3 mRNA (PMID 39836092)
- [manganese chloride results in increased abundance of the compound] which results in increased expression of NMNAT1 mRNA (PMID 39836092)
- [[sodium arsenite results in increased abundance of Arsenic] co-treated with [manganese chloride results in increased abundance of the compound]] results in decreased expression of NMNAT2 mRNA (PMID 39836092)
- [the compound binds to N'-((2-hydroxyphenyl)carbonothioyl)pyridine-2-carbohydrazide] which results in decreased activity of NMT1 protein (PMID 16600465)
- [manganese chloride results in increased abundance of the compound] which results in decreased expression of NMT2 mRNA (PMID 39836092)
- [[sodium arsenite results in increased abundance of Arsenic] co-treated with [manganese chloride results in increased abundance of the compound]] results in decreased expression of NMT2 mRNA (PMID 39836092)
- [[sodium arsenite results in increased abundance of Arsenic] co-treated with [manganese chloride results in increased abundance of the compound]] results in increased expression of NOB1 mRNA (PMID 39836092)
- [manganese chloride results in increased abundance of the compound] which results in decreased expression of NOC2L mRNA (PMID 39836092)
- [[sodium arsenite results in increased abundance of Arsenic] co-treated with [manganese chloride results in increased abundance of the compound]] results in increased expression of NOC3L mRNA (PMID 39836092)
- [manganese chloride results in increased abundance of the compound] which results in increased expression of NOC4L mRNA (PMID 39836092)
- [[sodium arsenite results in increased abundance of Arsenic] co-treated with [manganese chloride results in increased abundance of the compound]] results in increased expression of NOC4L mRNA (PMID 39836092)
- [[sodium arsenite results in increased abundance of Arsenic] co-treated with [manganese chloride results in increased abundance of the compound]] results in increased expression of NOL11 mRNA (PMID 39836092)
- [[sodium arsenite results in increased abundance of Arsenic] co-treated with [manganese chloride results in increased abundance of the compound]] results in increased expression of NOL6 mRNA (PMID 39836092)
- [manganese chloride results in increased abundance of the compound] which results in increased expression of NOL8 mRNA (PMID 39836092)
- [[sodium arsenite results in increased abundance of Arsenic] co-treated with [manganese chloride results in increased abundance of the compound]] results in increased expression of NOL8 mRNA (PMID 39836092)
- [manganese chloride results in increased abundance of the compound] which results in increased expression of NOLC1 mRNA (PMID 39836092)
- [[sodium arsenite results in increased abundance of Arsenic] co-treated with [manganese chloride results in increased abundance of the compound]] results in increased expression of NOLC1 mRNA (PMID 39836092)
- [[sodium arsenite results in increased abundance of Arsenic] co-treated with [manganese chloride results in increased abundance of the compound]] results in increased expression of NOP16 mRNA (PMID 39836092)
- [[sodium arsenite results in increased abundance of Arsenic] co-treated with [manganese chloride results in increased abundance of the compound]] results in increased expression of NOP2 mRNA (PMID 39836092)
- [[sodium arsenite results in increased abundance of Arsenic] co-treated with [manganese chloride results in increased abundance of the compound]] results in increased expression of NOPCHAP1 mRNA (PMID 39836092)
- the compound inhibits the reaction [Equol results in increased activity of and results in increased phosphorylation of NOS3 protein] (PMID 21300668)
- [manganese chloride results in increased abundance of the compound] which results in decreased expression of NPC1 mRNA (PMID 39836092)
- [manganese chloride results in increased abundance of the compound] which results in decreased expression of NPIPA1 mRNA (PMID 39836092)
- [manganese chloride results in increased abundance of the compound] which results in decreased expression of NPIPB11 mRNA (PMID 39836092)
- [manganese chloride results in increased abundance of the compound] which results in decreased expression of NPIPB15 mRNA (PMID 39836092)
- [manganese chloride results in increased abundance of the compound] which results in decreased expression of NPIPB3 mRNA (PMID 39836092)
- [manganese chloride results in increased abundance of the compound] which results in decreased expression of NPIPB4 mRNA (PMID 39836092)
- [manganese chloride results in increased abundance of the compound] which results in decreased expression of NPIPB5 mRNA (PMID 39836092)
- [manganese chloride results in increased abundance of the compound] which results in decreased expression of NPIPB6 mRNA (PMID 39836092)
- [manganese chloride results in increased abundance of the compound] which results in increased expression of NPM1 mRNA (PMID 39836092)
- [manganese chloride results in increased abundance of the compound] which results in increased expression of NPR3 mRNA (PMID 39836092)
- [[sodium arsenite results in increased abundance of Arsenic] co-treated with [manganese chloride results in increased abundance of the compound]] results in increased expression of NPR3 mRNA (PMID 39836092)
- [[sodium arsenite results in increased abundance of Arsenic] co-treated with [manganese chloride results in increased abundance of the compound]] results in increased expression of NQO1 mRNA (PMID 39836092)
- [[sodium arsenite results in increased abundance of Arsenic] co-treated with [manganese chloride results in increased abundance of the compound]] results in increased expression of NR1H2 mRNA (PMID 39836092)
- [[sodium arsenite results in increased abundance of Arsenic] co-treated with [manganese chloride results in increased abundance of the compound]] results in decreased expression of NR2C1 mRNA (PMID 39836092)
- [[sodium arsenite results in increased abundance of Arsenic] co-treated with [manganese chloride results in increased abundance of the compound]] results in decreased expression of NR2C2 mRNA (PMID 39836092)
- [[sodium arsenite results in increased abundance of Arsenic] co-treated with [manganese chloride results in increased abundance of the compound]] results in increased expression of NR2C2AP mRNA (PMID 39836092)
- [[sodium arsenite results in increased abundance of Arsenic] co-treated with [manganese chloride results in increased abundance of the compound]] results in increased expression of NR4A1 mRNA (PMID 39836092)
- [[sodium arsenite results in increased abundance of Arsenic] co-treated with [manganese chloride results in increased abundance of the compound]] results in increased expression of NRBF2 mRNA (PMID 39836092)
- [[sodium arsenite results in increased abundance of Arsenic] co-treated with [manganese chloride results in increased abundance of the compound]] results in decreased expression of NRG1 mRNA (PMID 39836092)
- [manganese chloride results in increased abundance of the compound] which results in increased expression of NRIP3 mRNA (PMID 39836092)
- [[sodium arsenite results in increased abundance of Arsenic] co-treated with [manganese chloride results in increased abundance of the compound]] results in increased expression of NRIP3 mRNA (PMID 39836092)
- [[sodium arsenite results in increased abundance of Arsenic] co-treated with [manganese chloride results in increased abundance of the compound]] results in increased expression of NRK mRNA (PMID 39836092)
- [[sodium arsenite results in increased abundance of Arsenic] co-treated with [manganese chloride results in increased abundance of the compound]] results in decreased expression of NRP1 mRNA (PMID 39836092)
- [manganese chloride results in increased abundance of the compound] which results in increased expression of NRSN2-AS1 mRNA (PMID 39836092)
- [[sodium arsenite results in increased abundance of Arsenic] co-treated with [manganese chloride results in increased abundance of the compound]] results in decreased expression of NRXN3 mRNA (PMID 39836092)
- [[sodium arsenite results in increased abundance of Arsenic] co-treated with [manganese chloride results in increased abundance of the compound]] results in increased expression of NSMCE1 mRNA (PMID 39836092)
- [[sodium arsenite results in increased abundance of Arsenic] co-treated with [manganese chloride results in increased abundance of the compound]] results in increased expression of NSUN2 mRNA (PMID 39836092)
- [[sodium arsenite results in increased abundance of Arsenic] co-treated with [manganese chloride results in increased abundance of the compound]] results in decreased expression of NT5DC3 mRNA (PMID 39836092)
- NTF3 protein inhibits the reaction [[manganese chloride results in increased abundance of the compound] which results in decreased expression of NTF3 protein] (PMID 31676349)
- NTF3 protein inhibits the reaction [[manganese chloride results in increased abundance of the compound] which results in decreased expression of NTRK3 protein] (PMID 31676349)
- [manganese chloride results in increased abundance of the compound] which results in increased expression of NTMT1 mRNA (PMID 39836092)
- [manganese chloride results in increased abundance of the compound] which results in increased expression of NTN4 mRNA (PMID 39836092)
- [manganese chloride results in increased abundance of the compound] which results in increased expression of NUAK1 mRNA (PMID 39836092)
- [[sodium arsenite results in increased abundance of Arsenic] co-treated with [manganese chloride results in increased abundance of the compound]] results in decreased expression of NUCB1 mRNA (PMID 39836092)
- [manganese chloride results in increased abundance of the compound] which results in increased expression of NUDCD1 mRNA (PMID 39836092)
- [[sodium arsenite results in increased abundance of Arsenic] co-treated with [manganese chloride results in increased abundance of the compound]] results in increased expression of NUDCD1 mRNA (PMID 39836092)
- [[sodium arsenite results in increased abundance of Arsenic] co-treated with [manganese chloride results in increased abundance of the compound]] results in decreased expression of NUDCD3 mRNA (PMID 39836092)
- [[sodium arsenite results in increased abundance of Arsenic] co-treated with [manganese chloride results in increased abundance of the compound]] results in increased expression of NUDT15 mRNA (PMID 39836092)
- [manganese chloride results in increased abundance of the compound] which results in increased expression of NUDT6 mRNA (PMID 39836092)
- Dithiothreitol inhibits the reaction [Hydrogen Peroxide promotes the reaction [the compound results in increased activity of NUDT9 protein]] (PMID 16860484)
- Hydrogen Peroxide promotes the reaction [the compound results in increased activity of NUDT9 protein] (PMID 16860484)
- [[sodium arsenite results in increased abundance of Arsenic] co-treated with [manganese chloride results in increased abundance of the compound]] results in decreased expression of NUMA1 mRNA (PMID 39836092)
- [manganese chloride results in increased abundance of the compound] which results in increased expression of NUMBL mRNA (PMID 39836092)
- [[sodium arsenite results in increased abundance of Arsenic] co-treated with [manganese chloride results in increased abundance of the compound]] results in increased expression of NUMBL mRNA (PMID 39836092)
- [[sodium arsenite results in increased abundance of Arsenic] co-treated with [manganese chloride results in increased abundance of the compound]] results in increased expression of NUP153 mRNA (PMID 39836092)
- [[sodium arsenite results in increased abundance of Arsenic] co-treated with [manganese chloride results in increased abundance of the compound]] results in decreased expression of NUP188 mRNA (PMID 39836092)
- [[sodium arsenite results in increased abundance of Arsenic] co-treated with [manganese chloride results in increased abundance of the compound]] results in decreased expression of NUP210 mRNA (PMID 39836092)
- [[sodium arsenite results in increased abundance of Arsenic] co-treated with [manganese chloride results in increased abundance of the compound]] results in increased expression of NUP43 mRNA (PMID 39836092)
- [manganese chloride results in increased abundance of the compound] which results in increased expression of NUP58 mRNA (PMID 39836092)
- [[sodium arsenite results in increased abundance of Arsenic] co-treated with [manganese chloride results in increased abundance of the compound]] results in increased expression of NXF1 mRNA (PMID 39836092)
- [manganese chloride results in increased abundance of the compound] which results in increased expression of NXT1 mRNA (PMID 39836092)
- [manganese chloride results in increased abundance of the compound] which results in decreased expression of NYNRIN mRNA (PMID 39836092)
- [[sodium arsenite results in increased abundance of Arsenic] co-treated with [manganese chloride results in increased abundance of the compound]] results in decreased expression of NYNRIN mRNA (PMID 39836092)
- [manganese chloride results in increased abundance of the compound] which results in decreased expression of OBSL1 mRNA (PMID 39836092)
- [[sodium arsenite results in increased abundance of Arsenic] co-treated with [manganese chloride results in increased abundance of the compound]] results in decreased expression of OBSL1 mRNA (PMID 39836092)
- [[sodium arsenite results in increased abundance of Arsenic] co-treated with [manganese chloride results in increased abundance of the compound]] results in decreased expression of OGFRL1 mRNA (PMID 39836092)
- [[sodium arsenite results in increased abundance of Arsenic] co-treated with [manganese chloride results in increased abundance of the compound]] results in decreased expression of OIP5 mRNA (PMID 39836092)
- [[sodium arsenite results in increased abundance of Arsenic] co-treated with [manganese chloride results in increased abundance of the compound]] results in decreased expression of OLR1 mRNA (PMID 39836092)
- [[sodium arsenite results in increased abundance of Arsenic] co-treated with [manganese chloride results in increased abundance of the compound]] results in decreased expression of ORAI2 mRNA (PMID 39836092)
- [[sodium arsenite results in increased abundance of Arsenic] co-treated with [manganese chloride results in increased abundance of the compound]] results in decreased expression of OSBPL10 mRNA (PMID 39836092)
- [[sodium arsenite results in increased abundance of Arsenic] co-treated with [manganese chloride results in increased abundance of the compound]] results in decreased expression of OSBPL3 mRNA (PMID 39836092)
- [manganese chloride results in increased abundance of the compound] which results in increased expression of OSBPL6 mRNA (PMID 39836092)
- [[sodium arsenite results in increased abundance of Arsenic] co-treated with [manganese chloride results in increased abundance of the compound]] results in decreased expression of OSBPL9 mRNA (PMID 39836092)
- [[sodium arsenite results in increased abundance of Arsenic] co-treated with [manganese chloride results in increased abundance of the compound]] results in increased expression of OTUD6B mRNA (PMID 39836092)
- [manganese chloride results in increased abundance of the compound] which results in decreased expression of P2RX4 mRNA (PMID 39836092)
- [[sodium arsenite results in increased abundance of Arsenic] co-treated with [manganese chloride results in increased abundance of the compound]] results in decreased expression of P2RX4 mRNA (PMID 39836092)
- [manganese chloride results in increased abundance of the compound] which results in decreased expression of P2RX5-TAX1BP3 mRNA (PMID 39836092)
- [manganese chloride results in increased abundance of the compound] which results in decreased expression of P3H1 mRNA (PMID 39836092)
- [manganese chloride results in increased abundance of the compound] which results in decreased expression of P3H3 mRNA (PMID 39836092)
- [manganese chloride results in increased abundance of the compound] which results in decreased expression of PABIR2 mRNA (PMID 39836092)
- [[sodium arsenite results in increased abundance of Arsenic] co-treated with [manganese chloride results in increased abundance of the compound]] results in decreased expression of PABIR2 mRNA (PMID 39836092)
- [[sodium arsenite results in increased abundance of Arsenic] co-treated with [manganese chloride results in increased abundance of the compound]] results in increased expression of PACC1 mRNA (PMID 39836092)
- [[sodium arsenite results in increased abundance of Arsenic] co-treated with [manganese chloride results in increased abundance of the compound]] results in decreased expression of PAFAH1B3 mRNA (PMID 39836092)
- [manganese chloride results in increased abundance of the compound] which results in increased expression of PAFAH2 mRNA (PMID 39836092)
- [[sodium arsenite results in increased abundance of Arsenic] co-treated with [manganese chloride results in increased abundance of the compound]] results in increased expression of PAFAH2 mRNA (PMID 39836092)
- [manganese chloride results in increased abundance of the compound] which results in increased expression of PAICS mRNA (PMID 39836092)
- [[sodium arsenite results in increased abundance of Arsenic] co-treated with [manganese chloride results in increased abundance of the compound]] results in increased expression of PAK1IP1 mRNA (PMID 39836092)
- [[sodium arsenite results in increased abundance of Arsenic] co-treated with [manganese chloride results in increased abundance of the compound]] results in increased expression of PAK4 mRNA (PMID 39836092)
- [[sodium arsenite results in increased abundance of Arsenic] co-treated with [manganese chloride results in increased abundance of the compound]] results in decreased expression of PALM mRNA (PMID 39836092)
- [[sodium arsenite results in increased abundance of Arsenic] co-treated with [manganese chloride results in increased abundance of the compound]] results in decreased expression of PANK2 mRNA (PMID 39836092)
- [[sodium arsenite results in increased abundance of Arsenic] co-treated with [manganese chloride results in increased abundance of the compound]] results in increased expression of PANX1 mRNA (PMID 39836092)
- [[sodium arsenite results in increased abundance of Arsenic] co-treated with [manganese chloride results in increased abundance of the compound]] results in increased expression of PANX2 mRNA (PMID 39836092)
- [[sodium arsenite results in increased abundance of Arsenic] co-treated with [manganese chloride results in increased abundance of the compound]] results in increased expression of PAPOLG mRNA (PMID 39836092)
- [Lead co-treated with Cadmium co-treated with Mercury co-treated with Copper co-treated with Zinc co-treated with the compound co-treated with Chromium co-treated with Nickel] results in increased cleavage of PARP1 protein (PMID 29115570)
- Luteolin inhibits the reaction [[Lead co-treated with Cadmium co-treated with Mercury co-treated with Copper co-treated with Zinc co-treated with the compound co-treated with Chromium co-treated with Nickel] results in increased cleavage of PARP1 protein] (PMID 29115570)

Compound: Manganese (MeSH D008345)
